Curated chemical-gene interactions, Comparative Toxicogenomics Database
Organism: Homo sapiens

Interactions in context:
- the compound inhibits the reaction [Metribolone results in increased activity of AR protein] (PMID 18324785)

Compound: dichlozolinate (MeSH C037268)
